# CDC37-GUCY2C-HSP90AA1 regulatory complex

Organism: Homo sapiens
Source: CORUM
Cell line: human membrane receptor guanyl cyclase GC-C expressed in hamster cells
Purification: electron microscopy
Reference: PMID 37535399

Membrane receptor guanylyl cyclases play a role in many important facets of human physiology, from regulating blood pressure to intestinal fluid secretion. The chaperone Cdc37 interacts with the PK domain of GC-C and is known to assist in the Hsp90 regulation of around 60% of active kinases, both in soluble and membrane receptor form (PMID: 37535399). The core dimer of Hsp90 forms its canonical closed conformation, while Cdc37 and the C-lobe of the GC-C PK domain asymmetrically decorate the complex. The client (GC-C) is unfolded into the channel formed at the interface between the Hsp90 dimers (PMID: 37535399). Since the authors did not specify HSP90, we used isoform HSP90A.

Subunits (3):
- CDC37 (cell division cycle 37, HSP90 cochaperone): Hsp90 co-chaperone Cdc37
- GUCY2C (guanylate cyclase 2C): Guanylyl cyclase C
- HSP90AA1 (heat shock protein 90 alpha family class A member 1): Heat shock protein HSP 90-alpha; 2 copies

Synonyms: CDC37-GC-C-Hsp90 regulatory complex
Functions: guanylate cyclase activity; receptor guanylyl cyclase signaling pathway; heat shock protein binding; HSP90-CDC37 chaperone complex
Drugs: GC-C is the target of clinically approved laxative agonists, linaclotide, and plecanatide, which increase intestinal fluid secretion (PMID: 37535399).
